The Cl- Channel Peptide Inhibitor (GaTx1) Family (TC 8.B.7)

Transporter Classification Database family. Class 8: Accessory Factors Involved in Transport; subclass 8.B: Ribosomally synthesized protein/peptide toxins/agonists that target channels and carriers. Superfamily: Defensin Superfamily. 5 transport systems.

8.B.7.1.1  The scorpion venom gland toxin, GaTx1 (Fuller et al., 2007)
Example: GaTx1 of Leiurus quinquestriatus hebraeus (P85066) [Scorpion]
Protein: P85066 - Toxin GaTx1 - Leiurus hebraeus (Hebrew deathstalker scorpion) (Leiurus quinquestriatus hebraeus) - Secreted
PMIDs: 17951250
Pfam: PF05294

8.B.7.1.2  Chlorotoxin-like peptide of 34 aas
Example: Chlorotoxin of Androctonus australis (Sahara scorpion) [Animals]
Protein: P86436 - Chlorotoxin-like peptide AaCtx - Androctonus australis (Sahara scorpion) - Secreted

8.B.7.1.3  Probable chloride channel blocker of 25 aas which blocks small-conductance chloride channels, Scx1. Belongs to the short scorpion toxin family.
Example: Scx1 of Parabuthus schlechteri (scorpion) [Animals]
Protein: P60271 - Toxin PBITx1 - Parabuthus schlechteri (Scorpion) - Secreted

8.B.7.1.4  C14 hottentoxin Hj1a of 61 aas
Example: Hj1a of Hottentotta judaicus [Animals]
Protein: F1CIY7 - U14-hottentoxin-Hj1a - Hottentotta judaicus (Black scorpion) - 1 TMS

8.B.7.1.5  Putative chloride channel toxin of 70 aas, Tx357.
Example: Tx357 of Buthus occitanus israelis (Common yellow scorpion) [Animals]
Protein: B8XH25 - Putative chloride channel toxin Tx357 - Buthus occitanus israelis (Common yellow scorpion) - 1 TMS